MNXR187028: reaction in the MetaNetX namespace

Reaction: 4,4',6-Tribromo-2,2'-biphenol (MNXM101940) + 4 Oxidized-ferredoxins (MNXM588581) + bromide (MNXM740736) + 2 H2O (WATER) = 3 H(+) (MNXM1) + 2 2,4-dibromophenol (MNXM34511) + 4 Reduced-ferredoxins (MNXM681091) + O2 (MNXM735438)
Mass and charge balanced.
Compounds:
- 4,4',6-Tribromo-2,2'-biphenol (MNXM101940; chebi:70618), C12H7Br3O2, charge 0, SMILES OC1=CC=C(Br)C=C1C1=C(O)C(Br)=CC(Br)=C1
- Oxidized-ferredoxins (MNXM588581; seedM:cpd27757), Fe2S2*8, charge 6, SMILES [*][*][Fe+3]1([*][*])S[Fe+3]([*][*])([*][*])S1
- bromide (MNXM740736; chebi:15858), Br, charge -1, SMILES [Br-]
- H2O (WATER; mnx:WATER), H2O, charge 0, SMILES [H]O[H]
- H(+) (MNXM1; mnx:PROTON), H, charge 1, SMILES [H+]
- 2,4-dibromophenol (MNXM34511; chebi:34238), C6H4Br2O, charge 0, SMILES OC1=C(Br)C=C(Br)C=C1
- Reduced-ferredoxins (MNXM681091; seedM:cpd28082), Fe2S2*8, charge 5, SMILES [*][*][Fe+2]1([*][*])S[Fe+3]([*][*])([*][*])S1
- O2 (MNXM735438; chebi:15379), O2, charge 0, SMILES O=O

The same reaction in each source database:
- ModelSEED rxn46709: O2 + 3 H+ + 2 2,4-Dibromophenol + 4 Reduced-ferredoxins = 2 H2O + HBr + 4 Oxidized-ferredoxins + 4',4,6-tribromo-2,2-biphenol
